WDR64
Organism: Homo sapiens
Identifier: B1ANS9
Protein name: WD repeat-containing protein 64

Regulation collected from pathway and interaction resources:
AR (Androgen receptor) regulates transcription of WDR64 [HTRIdb; PMID 20610535]

Intercellular roles and location: transmembrane